# Acyl-coenzyme A thioesterase 12 (ACOT12, UniProt Q8WYK0)

Organism: Homo sapiens
EC: 3.1.2.1

## Reactions catalysed
Coenzyme A + Acetic acid <= Water + Acetyl-CoA

## Function
Hydrolyzes acetyl-CoA to acetate and CoA.